EC 4.3.1.24, phenylalanine ammonia-lyase (SABIO-RK enzyme)
Other names: L-phenylalanine ammonia-lyase (trans-cinnamate-forming); phenylalanine deaminase; phenylalanine ammonium-lyase; PAL; L-phenylalanine ammonia-lyase; Phe ammonia-lyase
Class: Lyases > Carbon-nitrogen lyases > Ammonia-lyases

Reactions measured:
- L-Phenylalanine <-> NH3 + trans-Cinnamate
- L-Tyrosine <-> NH3 + 4-Coumarate
- 2-Fluoro-L-phenylalanine <-> NH3 + 2-Fluoro-trans-cinnamate
- 3-Fluoro-L-phenylalanine <-> NH3 + 3-Fluoro-trans-cinnamate
- 4-Fluoro-L-phenylalanine <-> NH3 + 4-Fluoro-trans-cinnamate
- 2,6-Difluoro-L-phenylalanine <-> NH3 + 2,6-Difluoro-trans-cinnamate
- 3,5-Difluoro-L-phenylalanine <-> NH3 + 3,5-Difluoro-trans-cinnamate
- 2,3,4,5,6-Pentafluoro-L-phenylalanine <-> NH3 + 2,3,4,5,6-Pentafluoro-trans-cinnamate
- 2-Chloro-L-phenylalanine <-> NH3 + 2-Chloro-trans-cinnamate
- 3-Chloro-L-phenylalanine <-> NH3 + 3-Chloro-trans-cinnamate
- 4-Chloro-L-phenylalanine <-> NH3 + 4-Chloro-trans-cinnamate
- beta-(5-pyrimidinyl)-alanine <-> Unknown + NH3
- beta-(2-pyrimidinyl)-alanine <-> Unknown + NH3
- DL-3-Hydroxyphenylalanine <-> NH3 + 3-Hydroxycinnamate
- D-Phenylalanine <-> NH3 + trans-Cinnamate
- L-Phenylalanine <-> NH3 + trans-Cinnamate